Probable dolichyl pyrophosphate Glc1Man9GlcNAc2 alpha-1,3-glucosyltransferase (gene ALG8, UniProt Q9BVK2, HMDBP03064, locus 11q14.1); also called Asparagine-linked glycosylation protein 8 homolog, Dolichyl-P-Glc:Glc1Man9GlcNAc2-PP-dolichyl glucosyltransferase, Dol-P-Glc:Glc(1)Man(9)GlcNAc(2)-PP-dolichyl alpha-1,3-glucosyltransferase

Organism: Homo sapiens
Type: enzyme
EC: 2.4.1.265
Location: Endoplasmic reticulum membrane; Multi-pass membrane protein
General function: Involved in transferase activity, transferring hexosyl groups
Specific function: Adds the second glucose residue to the lipid-linked oligosaccharide precursor for N-linked glycosylation. Transfers glucose from dolichyl phosphate glucose (Dol-P-Glc) onto the lipid-linked oligosaccharide Glc(1)Man(9)GlcNAc(2)-PP-Dol (By similarity).
Domains: Alg6_Alg8 (PF03155)

Reactions
Dolichyl b-D-glucosyl phosphate + D-Glc-alpha-(1->3)-D-Man-alpha-(1->2)-D-Man-alpha-(1->2)-D-Man-alpha-(1->3)-[D-Man-alpha-(1->2)-D-Man-alpha-(1->3)-(D-Man-alpha-(1->2)-D-Man-alpha-(1->6))-D-Man-alpha-(1->6)]-D-Man-beta-(1->4)-D-GlcNAc-beta-(1->4)-D-GlcNAc-diphosphodolichol = Dolichol-20 (experimental data)
Dolichyl D-glucosyl phosphate+ = Dolichyl phosphate+ (experimental data; R06263)

Associated metabolites
Dolichyl b-D-glucosyl phosphate; Dolichol-20

Pathways
N-Glycan biosynthesis (map00510); protein glycosylation

Gene Ontology
Biological process: dolichol-linked oligosaccharide biosynthetic process; post-translational protein modification; protein N-linked glycosylation via asparagine
Cellular component: integral to membrane; endoplasmic reticulum membrane
Component: organelle membrane; endoplasmic reticulum membrane; membrane; cell part
Function: catalytic activity; transferase activity; transferase activity, transferring glycosyl groups; transferase activity, transferring hexosyl groups
Molecular function: alpha-1,3-mannosyltransferase activity

References
PMID 15489334, PMID 11124703, PMID 12480927, PMID 15235028